EC 6.2.1.2, butyrate---CoA ligase (SABIO-RK enzyme)
Other names: butanoate:CoA ligase (AMP-forming); butyryl-CoA synthetase; fatty acid thiokinase (medium chain); acyl-activating enzyme; fatty acid elongase; fatty acid activating enzyme; fatty acyl coenzyme A synthetase; medium chain acyl-CoA synthetase; butyryl-coenzyme A synthetase; L-(+)-3-hydroxybutyryl CoA ligase; short-chain acyl-CoA synthetase
Class: Ligases > Forming carbon-sulfur bonds > Acid--thiol ligases

Reactions measured:
- ATP + Coenzyme A + Acid <-> Diphosphate + AMP + Acyl-CoA
- ATP + Coenzyme A + Butanoate <-> Diphosphate + AMP + Butanoyl-CoA
- ATP + Coenzyme A + Benzoate <-> Diphosphate + AMP + Benzoyl-CoA
- ATP + Coenzyme A + Decanoate <-> Diphosphate + AMP + Decanoyl-CoA
- ATP + Coenzyme A + Hexanoate <-> Diphosphate + AMP + Hexanoyl-CoA
- ATP + Coenzyme A + Dodecanoate <-> Diphosphate + AMP + Lauroyl-CoA
- ATP + Coenzyme A + Phenylacetic acid <-> Diphosphate + AMP + Phenylacetyl-CoA
- ATP + Coenzyme A + Salicylate <-> Diphosphate + AMP + Salicyl-CoA